KIAA1755
Homo sapiens, CollecTRI2

Regulator class: candidate transcription cofactor
Content: signed links from curated resources and from text mining of abstracts (ExTRI2); counts in brackets are statements of an increase or a decrease

Activated targets (3):
- HDAC3 (histone deacetylase 3): ExTRI2; PMID 20004474
- SNAI1 (snail family transcriptional repressor 1): ExTRI2; PMID 26704941
- TGM1 (transglutaminase 1): ExTRI2; PMID 22762273

Repressed targets (2):
- EGFR (epidermal growth factor receptor): ExTRI2 (0 up, 2 down); PMID 19614676, 22837346
- CDH1 (cadherin 1): ExTRI2; PMID 20004474

Targets with no sign in the literature, given a positive sign by the database's default rules (2):
- GALNS (galactosamine (N-acetyl)-6-sulfatase): ExTRI2; PMID 29208472
- S100A6 (S100 calcium binding protein A6): ExTRI2; PMID 29208472, 28754379
